MNXR203955: reaction in the MetaNetX namespace

Reaction: 3-S-hydroxy-pravastatin-tetranor + CoA = 3-S-hydroxy-pravastatin-tetranor-CoA + H2O
Not balanced or not checked.
Compounds:
- 3-S-hydroxy-pravastatin-tetranor (MNXM1581190; vmhM:3hpvstet), C19H27NaO6, charge 0, SMILES CC(O)C(C)C(=O)OC1CC(O)C=C2C=CC(C)C(CCC(=O)[O-])C21.[Na+]
- CoA (MNXM727276; chebi:57287), C21H32N7O16P3S, charge -4, SMILES CC(C)(COP(=O)([O-])OP(=O)([O-])OC[C@H]1O[C@@H](N2C=NC3=C2N=CN=C3N)[C@H](O)[C@@H]1OP(=O)([O-])[O-])[C@@H](O)C(=O)NCCC(=O)NCCS
- 3-S-hydroxy-pravastatin-tetranor-CoA (MNXM1581191; vmhM:3hpvstetcoa), C40H59N7NaO21P3S, charge -4, SMILES CC(O)C(C)C(=O)OC1CC(O)C=C2C=CC(C)C(CCC(=O)SCCN=C([O-])CCN=C([O-])C(O)C(C)(C)COP(=O)(O)OP(=O)(O)OCC3OC(N4C=NC5=C(N)N=CN=C54)C(O)C3OP(=O)([O-])[O-])C21.[H].[Na]
- H2O (WATER; mnx:WATER), H2O, charge 0, SMILES [H]O[H]

The same reaction in each source database:
- VMH 3HPVSTEThc: Water + 3-S-hydroxy-pravastatin-tetranor-CoA => h + Coenzyme A + 3-S-hydroxy-pravastatin-tetranor
